FR 180204
Rattus norvegicus, Comparative Toxicogenomics Database, MeSH C505241

Interactions in context:
- FR 180204 inhibits the reaction [N(6)-cyclopentyladenosine results in increased expression of BCL2 protein] (PMID 35901927)
- FR 180204 inhibits the reaction [N(6)-cyclopentyladenosine results in increased expression of BCL2L1 protein] (PMID 35901927)
- FR 180204 inhibits the reaction [N(6)-cyclopentyladenosine results in increased expression of CAT protein] (PMID 35901927)
- FR 180204 inhibits the reaction [EDN1 protein results in increased phosphorylation of STAT3 protein] (PMID 30670587)
- FR 180204 inhibits the reaction [N(6)-cyclopentyladenosine results in increased expression of GPX1 protein] (PMID 35901927)
- FR 180204 inhibits the reaction [dehydroacetic acid results in increased phosphorylation of MAPK1 protein] (PMID 38103582)
- FR 180204 inhibits the reaction [N(6)-cyclopentyladenosine results in increased phosphorylation of MAPK1 protein] (PMID 35901927)
- FR 180204 inhibits the reaction [dehydroacetic acid results in increased phosphorylation of MAPK3 protein] (PMID 38103582)
- FR 180204 inhibits the reaction [N(6)-cyclopentyladenosine results in increased phosphorylation of MAPK3 protein] (PMID 35901927)
- FR 180204 inhibits the reaction [dehydroacetic acid results in decreased expression of VKORC1 protein] (PMID 38103582)
- FR 180204 inhibits the reaction [dehydroacetic acid results in decreased expression of VKORC1L1 protein] (PMID 38103582)

Effects on cell and tissue processes:
- FR 180204 inhibits the reaction [Hydrogen Peroxide results in increased apoptotic process], in Myoblasts, Cardiac, Cell Line (PMID 35901927)
- FR 180204 inhibits the reaction [[4-Aminopyridine co-treated with Calcium Chloride] results in increased glutamate secretion], in Cerebral Cortex, Synaptosomes (PMID 33621091)
- FR 180204 inhibits the reaction [4-Aminopyridine results in increased positive regulation of glutamate secretion, neurotransmission], in Hippocampus, Synaptosomes (PMID 28132918)
- FR 180204 inhibits the reaction [N(6)-cyclopentyladenosine inhibits the reaction [[Hydrogen Peroxide affects reactive oxygen species metabolic process] which results in increased abundance of Reactive Oxygen Species]], in Myoblasts, Cardiac, Cell Line, Intracellular Space (PMID 35901927)
- FR 180204 inhibits the reaction [N(6)-cyclopentyladenosine inhibits the reaction [[Hydrogen Peroxide affects reactive oxygen species metabolic process] which results in increased abundance of Reactive Oxygen Species]], in Myoblasts, Cardiac, Cell Line, Mitochondria (PMID 35901927)
